Compound: cis-Dec-3-enoyl-[acp]
KEGG compound C04180
Also called: cis-Dec-3-enoyl-[acyl-carrier protein]; cis-3-Decenoyl-[acyl-carrier protein]; (3Z)-Dec-3-enoyl-[acp]; (3Z)-Decenoyl-[acp]

Properties
- Formula: C10H17OSR

Reactions
- (3R)-3-Hydroxydecanoyl-[acyl-carrier protein] <=> cis-Dec-3-enoyl-[acp] + H2O (R04416)
- trans-Dec-2-enoyl-[acp] <=> cis-Dec-3-enoyl-[acp] (R07639, EC 5.3.3.14)
- cis-Dec-3-enoyl-[acp] <=> n-7 Unsaturated acyl-[acyl-carrier protein] (R10714)

Pathways
- Fatty acid biosynthesis (map00061)

Classification
- Lipids > FA  Fatty acyls > FA07 Fatty esters > FA0706 Fatty acyl ACPs

Comment
- Generic compound in reaction hierarchy

Cross-references
- PubChem: 6857
